Ipo9: innate immunity interactions
Curated in InnateDB. Organism: Mus musculus.

Eed interacts with Ipo9 (physical association). coimmunoprecipitation, stem cell, embryo, PMID 24457600; affinity chromatography technology, PMID 24457600